BMAL1
Organism: Homo sapiens
Identifier: O00327
Protein name: Basic helix-loop-helix ARNT-like protein 1

Regulation collected from pathway and interaction resources:
CLOCK (Circadian locomoter output cycles protein kaput) activates BMAL1 [BioGRID, Cui2007, HINT, HPRD, HuRI, IntAct, Lit-BM-17, SPIKE, Wang; PMID 19922678, 20551151, 26164627, 11018023, 11439184, 14701734, 23229515, 23555304, 28388406, 30287810, 33961781, 9989497, 31515488, 32296183, 9576906]
CRY1 (Cryptochrome-1) inhibits BMAL1 [HINT, HPRD, Lit-BM-17, SPIKE, Wang; PMID 10531061, 23555304, 28388406, 25756610, 18662546]
NR1D1 (Nuclear receptor subfamily 1 group D member 1) inhibits BMAL1 [LMPID, SPIKE, Wang; PMID 25260595, 18662546, 20159955]
BHLHE40 (Class E basic helix-loop-helix protein 40) inhibits BMAL1 [HPRD, Wang; PMID 12397359, 15193144]
CSNK1E (Casein kinase I isoform epsilon) acts on BMAL1 [BioGRID, HINT, HPRD, Lit-BM-17, PhosphoPoint, SPIKE; PMID 11875063, 23555304]
GSK3B (Glycogen synthase kinase-3 beta) inhibits BMAL1 [PhosphoSite, REACH, RLIMS-P, SIGNOR, Sparser, iPTMnet; PMID 20049328, 21924978]
PER2 (Period circadian protein homolog 2) inhibits (majority of sources) or activates BMAL1 [SPIKE, Wang; PMID 18662546, 20159955]
PER3 (Period circadian protein homolog 3) inhibits BMAL1 [HPRD, SPIKE; PMID 14701732, 18662546]
RORA (Nuclear receptor ROR-alpha) activates (majority of sources) or inhibits BMAL1 [SPIKE; PMID 18454201, 18662546]
RORC (Nuclear receptor ROR-gamma) activates BMAL1 [Lit-BM-17, SPIKE; PMID 23555304, 18454201]
CRY2 (Cryptochrome-2) inhibits BMAL1 [SPIKE, Wang; PMID 18662546]
NR1D2 (Nuclear receptor subfamily 1 group D member 2) inhibits BMAL1 [SPIKE; PMID 18662546]
PER1 (Period circadian protein homolog 1) inhibits (majority of sources) or activates BMAL1 [Cui2007, SPIKE, Wang; PMID 18662546]
RORB (Nuclear receptor ROR-beta) activates BMAL1 [SPIKE; PMID 18454201]
UBE2I (SUMO-conjugating enzyme UBC9) acts on BMAL1 [HPRD, HPRD-phos; PMID 18644859]
Signalling regulators without a cited paper, each inhibits BMAL1: TIMELESS [Wang]
NR1D1 (Nuclear receptor subfamily 1 group D member 1) represses transcription of BMAL1 [ExTRI, GEREDB, KEGG, NTNU.Curated, SIGNOR, TRRUST, DoRothEA confidence A; PMID 15312644, 15761026, 18946026, 19341811, 20070857, 20414452, 20446921, 20817722, 21479263, 21881539, 24030830, 24577401]
RORA (Nuclear receptor ROR-alpha) induces transcription of BMAL1 [ExTRI, GEREDB, SIGNOR; PMID 15312644, 15312651, 15821743, 20211758, 20817722, 22244086, 24737872]
KLF10 (Krueppel-like factor 10) represses transcription of BMAL1 [ExTRI, NTNU.Curated; PMID 20070857, 22249125]
RORB (Nuclear receptor ROR-beta) induces transcription of BMAL1 [SIGNOR; PMID 18418469, 24737872]
MTA1 (Metastasis-associated protein MTA1) induces transcription of BMAL1 [ExTRI, TRRUST; PMID 24089055]
NFYA (Nuclear transcription factor Y subunit alpha) induces transcription of BMAL1 [ExTRI, NTNU.Curated; PMID 24030830]
NR1D2 (Nuclear receptor subfamily 1 group D member 2) represses transcription of BMAL1 [SIGNOR; PMID 24577401]
PPARA (Peroxisome proliferator-activated receptor alpha) induces transcription of BMAL1 [ExTRI, NTNU.Curated, SIGNOR; PMID 16556735]
PPARG (Peroxisome proliferator-activated receptor gamma) induces transcription of BMAL1 [SIGNOR; PMID 19041764]
PPARGC1A (Peroxisome proliferator-activated receptor gamma coactivator 1-alpha) induces transcription of BMAL1 [SIGNOR; PMID 17476214]
RORC (Nuclear receptor ROR-gamma) induces transcription of BMAL1 [SIGNOR; PMID 24737872]
SP1 (Transcription factor Sp1) induces transcription of BMAL1 [ENCODE-proximal, ExTRI, NTNU.Curated; PMID 24030830]
TOP1 (DNA topoisomerase 1) represses transcription of BMAL1 [SIGNOR; PMID 22904072]
TP63 (Tumor protein 63) induces transcription of BMAL1 [HTRI, HTRIdb, ReMap, DoRothEA confidence B; PMID 17521434]
hsa-miR-142-3p targets the mRNA of BMAL1 [miRTarBase; PMID 21799909, 22958478, 24928439]
hsa-miR-10a-5p targets the mRNA of BMAL1 [miRTarBase; PMID 31832575]
hsa-miR-494-3p targets the mRNA of BMAL1 [miRTarBase; PMID 21799909]
Phosphorylation at Ser17 by GSK3B [PhosphoSite, REACH, RLIMS-P, SIGNOR, Sparser; PMID 20049328, 21924978]
Phosphorylation at Thr21 by GSK3B [PhosphoSite, REACH, SIGNOR, Sparser; PMID 20049328, 21924978]
Sumoylation at Lys259 by UBE2I [HPRD; PMID 18644859]
Binding partners, no direction known: AHR [HPRD, Lit-BM-17, MPPI, SPIKE; PMID 9079689]; EPAS1 [HINT, HPRD, HuRI, Lit-BM-17, SPIKE; PMID 11018023, 9576906]; HIF1A [HPRD, InnateDB, Lit-BM-17, SPIKE; PMID 9576906, 25416956]; HSP90AA1 [HPRD, MPPI, SPIKE; PMID 9079689]; NPAS2 [HINT, HPRD, HuRI, IntAct, Lit-BM-17, Wang; PMID 11439184, 23555304, 33961781, 9576906, 20211142, 24722188, 32296183]; NPAS4 [HPRD, SPIKE; PMID 14701734]

Intercellular roles and location: intracellular
SIGNOR pathways: Circadian clock